Apoptosis and Autophagy by Calcium Homeostasis and Key Signaling Pathways
Intracellular Calcium Dysregulation: The Hidden Culprit in the Diabetes–Gout Nexus. Hongbin Shi, et al. Biomedicines. 2025 Nov;13(11). PMC12650630, F2

Regulation of Apoptosis and Autophagy by Calcium Homeostasis and Key Signaling Pathways. ER stress-induced calcium overload activates both intrinsic and ER-specific apoptotic pathways. Mitochondrial ROS production from calcium overload promotes autophagy via CAMKKβ-AMPK signaling. Autophagy and apoptosis are interconnected, forming a feedback loop that determines cell fate

Candidate Homo sapiens genes, from OCR of the figure and alias matching: XBP1, TRAF2, MTOR, EIF2A
